CRLF-CLCF1 signaling pathway involving CNTFR-IL6ST-LIFR complex via JAK-STAT (human)
GO-CAM causal activity model. Organism: Homo sapiens.

Activities in causal order:
1. cargo receptor activity, enabled by SORL1 [direct assay: PMID 26858303]
   input: CRLF1 [PMID 26858303]; CNTFR [PMID 26858303]
   occurs in: plasma membrane [PMID 26858303]
   part of: lysosomal protein catabolic process (part of negative regulation of cytokine-mediated signaling pathway) [PMID 26858303]
   directly negatively regulates (-) step 4 (CRLF-CLCF1 complex cytokine activity) [direct assay: PMID 26858303]; step 5 (CNTFR cytokine receptor activity) [direct assay: PMID 26858303]

2. protein carrier activity, enabled by CRLF1 [direct assay: PMID 10966616]
   input: CLCF1 [PMID 10966616]
   occurs in: extracellular region [PMID 10966616]
   part of: protein secretion (part of cytokine-mediated signaling pathway) [PMID 10966616]
   directly positively regulates (+) step 4 (CRLF-CLCF1 complex cytokine activity) [direct assay: PMID 10966616]; step 3 (CLCF1 cytokine activity) [direct assay: PMID 10966616]

3. cytokine activity, enabled by CLCF1 [direct assay: PMID 10500198]
   occurs in: extracellular region [PMID 10966616]
   part of: cytokine-mediated signaling pathway [PMID 10500198]
   directly positively regulates (+) step 4 (CRLF-CLCF1 complex cytokine activity) [direct assay: PMID 10966616]

4. cytokine activity, enabled by CRLF-CLCF1 complex (made of CLCF1, CRLF1) [direct assay: PMID 10966616]
   input: CNTFR [PMID 11294841]
   occurs in: extracellular region [PMID 10966616]
   part of: cytokine-mediated signaling pathway [PMID 10966616]
   directly positively regulates (+) step 5 (CNTFR cytokine receptor activity) [direct assay: PMID 10966616]

5. cytokine receptor activity, enabled by CNTFR (part of ciliary neurotrophic factor receptor complex) [direct assay: PMID 36930708]
   input: LIFR [PMID 11294841]; IL6ST [PMID 11294841]
   occurs in: external side of plasma membrane [PMID 1648265]
   part of: cytokine-mediated signaling pathway [PMID 11294841]
   directly positively regulates (+) step 7 (IL6ST coreceptor activity) [direct assay: PMID 36930708]; step 6 (LIFR coreceptor activity) [direct assay: PMID 36930708]

6. coreceptor activity, enabled by LIFR (part of ciliary neurotrophic factor receptor complex) [direct assay: PMID 11294841]
   input: JAK1 [PMID 8272873]; JAK2 [PMID 8272873]
   occurs in: plasma membrane [PMID 1915266]
   part of: cytokine-mediated signaling pathway [PMID 11294841]
   directly positively regulates (+) step 9 (JAK1 protein tyrosine kinase activity) [direct assay: PMID 11294841]; step 8 (JAK2 protein tyrosine kinase activity) [direct assay: PMID 11294841]

7. coreceptor activity, enabled by IL6ST (part of ciliary neurotrophic factor receptor complex) [direct assay: PMID 11294841]
   input: JAK1 [PMID 8272873]; JAK2 [PMID 8272873]
   occurs in: plasma membrane [PMID 19915009]
   part of: cytokine-mediated signaling pathway [PMID 11294841]
   directly positively regulates (+) step 9 (JAK1 protein tyrosine kinase activity) [direct assay: PMID 11294841]; step 8 (JAK2 protein tyrosine kinase activity) [direct assay: PMID 11294841]

8. protein tyrosine kinase activity, enabled by JAK2 [direct assay: PMID 9618263]
   occurs in: cytosol [GO_REF:0000033]
   part of: cell surface receptor signaling pathway via JAK-STAT (part of cytokine-mediated signaling pathway) [PMID 11294841]
   directly positively regulates (+) step 10 (STAT3 DNA-binding transcription factor activity, RNA polymerase II-specific) [curator inference: PMID 11294841]

9. protein tyrosine kinase activity, enabled by JAK1 [direct assay: PMID 1848670]
   occurs in: cytoplasmic side of plasma membrane [PMID 8272873]
   part of: cell surface receptor signaling pathway via JAK-STAT (part of cytokine-mediated signaling pathway) [PMID 11294841]
   directly positively regulates (+) step 10 (STAT3 DNA-binding transcription factor activity, RNA polymerase II-specific) [curator inference: PMID 11294841]

10. DNA-binding transcription factor activity, RNA polymerase II-specific, enabled by STAT3 [direct assay: PMID 32929201]
   occurs in: nucleus [PMID 16285960]
   part of: cell surface receptor signaling pathway via JAK-STAT (part of cytokine-mediated signaling pathway) [PMID 11294841]

Gene products: CLCF1, CNTFR, CRLF1, IL6ST, JAK1, JAK2, LIFR, SORL1, STAT3